Organism: Homo sapiens
Source: CORUM
Cell line: Sf9 cells
Purification: coimmunoprecipitation
Reference: PMID 25733868

Subunits (3):
- GNAI1 (G protein subunit alpha i1): Guanine nucleotide-binding protein G(i) subunit alpha-1
- GNG10 (G protein subunit gamma 10): Guanine nucleotide-binding protein G(I)/G(S)/G(O) subunit gamma-10
- GNB1 (G protein subunit beta 1): Guanine nucleotide-binding protein G(I)/G(S)/G(T) subunit beta-1

Complex: Heterotrimeric G protein complex (GNAI1, GNB1, GNG10)
Synonyms: GNAI1-GNB1-GNG10 complex; G protein alpha-beta-gamma trimer; G-protein alphai1-beta1-gamma10 complex
Functions: heterotrimeric G-protein complex; signal transduction; regulation of G protein-coupled receptor signaling pathway
